Signed signalling graph, receptors to effectors. Organism: Homo sapiens.

- SERPINC1 inhibits (-) F12; F11; F9
- F12 activates (+) PLG; KLKB1; F11
- F11 activates (+) F9
- F9 activates (+) F10
- KLKB1 activates (+) PLG; KNG1
- KNG1 activates (+) C00306
- C00306 activates (+) BDKRB1
- TFPI inhibits (-) F10; F7
- SERPINC1 inhibits (-) F2; F10
- SERPING1 inhibits (-) MBL2 MASP2; C1QA
- C1QA (any of C1QA, C1QB, C1QC, C1R, C1S) activates (+) C4A; C2
- MBL2 MASP2 (any of MBL2, MASP2, MASP1) activates (+) C4A; C2
- C2 activates (+) Complement pathway
- C4A (any of C4A, C4B) activates (+) Complement pathway
- SERPIND1 inhibits (-) F2
- SERPINA5 inhibits (-) F2
- PROS1 inhibits (-) F5
- SERPINA1 activates (+) PROC PROCR
- A2M inhibits (-) PROC PROCR
- SERPINF2 activates (+) PROC PROCR
- F3 activates (+) F7
- F7 activates (+) F10
- CFB activates (+) C3
- CFD activates (+) C3
- C3 activates (+) Complement pathway
- SERPINA5 inhibits (-) PROC PROCR
- FGA (any of FGA, FGB, FGG) activates (+) Fibrin
- PROC PROCR activates (+) F2R
- PROC PROCR inhibits (-) VWF F8; SERPINE1; F5
- F5 activates (+) F2
- SERPINE1 (any of SERPINE1, SERPINB2) inhibits (-) PLAU; PLAT
- PLAT activates (+) PLG
- PLAU activates (+) PLG; PLAUR
- PLG activates (+) Blood coagulation
- VWF F8 activates (+) F10
- F10 activates (+) F2
- F2 activates (+) F2R; THBD; CPB2; F2RL2
- F2 inhibits (-) F13A1
- F13A1 (any of F13A1, F13B) activates (+) Fibrin
- F2RL2 (any of F2RL2, F2RL3) activates (+) Blood coagulation
- CPB2 activates (+) Blood coagulation
- THBD activates (+) PROC PROCR
- F2R activates (+) Blood coagulation

Genes (55): A2M, BDKRB1, BDKRB2, C1QA, C1QB, C1QC, C1R, C1S, C2, C3, C4A, C4B, CFB, CFD, CPB2, F10, F11, F12, F13A1, F13B, F2, F2R, F2RL2, F2RL3, F3, F5, F7, F8, F9, FGA, FGB, FGG, KLKB1, KNG1, MASP1, MASP2, MBL2, PLAT, PLAU, PLAUR, PLG, PROC, PROCR, PROS1, SERPINA1, SERPINA5, SERPINB2, SERPINC1, SERPIND1, SERPINE1, SERPINF2, SERPING1, TFPI, THBD, VWF

Pathway: Complement and coagulation cascades